protein citrullination

Organism: Homo sapiens
Source: HumanCyc 17.1

Identifier: PWY-4921
Pathway class: Modification of Amino Acid Within Proteins; L-citrulline Biosynthesis
Evidence: computational, experimental
References: PMID 16082501

Summary:
General Background L-citrulline is a non-standard amino acid that is not normally present in proteins. The term citrulline was coined in 1930 from Citrullus, the Latin name of the watermelon, from which it was first isolated. Citrulline is generated as an intermediate in a metabolic pathway called the urea cycle, in which ornithine is converted to arginine and vice versa. The urea cycle was the first metabolic cycle ever discovered. In addition, citruline is also formed during the production of nitric oxide. Citrulline metabolism falls into two categories: free citrulline and citrullinated proteins. For more information about free citrulline, see superpathway of L-citrulline metabolism. About This Pathway Although citrulline cannot be incorporated into proteins during protein synthesis, some proteins contain citrulline residues [PMID 14493344]. These proteins are modified post-translationally, by the conversion of arginine residues to citrulline. This reaction is performed by members of the peptidylarginine deiminase (PAD) family (EC 3.5.3.15). Five isotypes of PAD, numbered I to V, have been identifed to date, only four of which (I, II, III and V) are present in humans. The fact that this protein is present in various tissues and is active on many proteins suggests it may have an important biological role. This role is still not well understood. In addition to the eukaryotic PADs, a single prokaryotic PAD has been discovered in the bacterium Porphyromonas gingivalis. This enzyme is not evolutionarily related to the eukaryotic enzymes, and is different in many aspects, even though it catalyzes the same reaction [PMID 10377098, 11504612]. The best known cases of citrullinated proteins include the proteins that are involved in epidermal keratinization (trichohyalin, keratin and filaggrin) [PMID 9129218, 11069618], and the basic myelin protein, which makes up to 35% of the proteic component of the central nervous system [PMID 2466844, 11858705]. Less well documented cases include citrullination of B23 nucleophosmin and some histones in leukocyte nuclei [PMID 10488123, 11798170] and PAD I activity in decidual cells of the female genital system [PMID 7593250]. Insufficiencies in protein citrullination occurs in some autoimmune diseases such as rheumatoid arthritis, psoriasis or multiple sclerosis [PMID 16082501]. In particular, several experimental results suggest that the immune response to citrulline could play a significant role in the pathogenesis of rheumatoid arthritis inflammation [PMID 15290721].

Steps:
1. H2O + a [protein]-L-arginine => a [protein]-L-citrulline + ammonia (EC 3.5.3.15; PROTEIN-ARGININE-DEIMINASE-RXN)
   enzyme: peptidylarginine deiminase, encoded by PADI3; cofactors: Ca2+; evidence: experimental, PMID 11069618. Note: Peptidylarginine deiminases (PADs) catalyze a post-translational modification of proteins through the conversion of arginine residues to citrullines. This modification results in the decrease of the net charge of the protein, and modification of function. Most mammals have at least four isoforms of PAD (type I, II, II and IV), which have different tissue-specific expression. The human fourth isoform was originally named type V, and eventually renamed type IV. A fifth isoform has been discovered recently, and to avoid confusion with the human type IV/V isoform, was named type VI. The isoforms are related evolutionarily, but encoded by different genes. The human type III PAD, like all other mammalian PADs, is Ca2+ dependent. PAD3 shows co-expression and co-localization with its substrate, trichohyalin, which is a major structural protein of inner root sheath cells of hair follicles. [PMID 11069618, 14579251].
   enzyme: peptidylarginine deiminase, encoded by PADI6; located in cytosol; evidence: computational, experimental, PMID 12654293, 15087120. Note: Peptidylarginine deiminases (PADs) catalyze a post-translational modification of proteins through the conversion of arginine residues to citrullines. This modification results in the decrease of the net charge of the protein, and modification of function. Most mammals have at least four isoforms of PAD (type I, II, II and IV), which have different tissue-specific expression. The human fourth isoform was originally named type V, and eventually renamed type IV. A fifth isoform has been discovered recently, and to avoid confusion with the human type IV/V isoform was named type VI. The isoforms are related evolutionarily, but encoded by different genes. The human type VI PAD is the fifth isotype in mammals, but was named type VI to avoid confusion with type IV/V enzyme. It has been discovered by searching the human genome with a consensus sequence derived from the other types. The enzyme is expressed only in egg cytoplasmic sheets. These keratin-containing structures are found only in mammalian eggs and early embryos. [PMID 15087120, 12654293, 14579251].
   enzyme: peptidylarginine deiminase, encoded by PADI1; cofactors: Ca2+; evidence: experimental, PMID 12416996. Note: Peptidylarginine deiminases (PADs) catalyze a post-translational modification of proteins through the conversion of arginine residues to citrullines. This modification results in the decrease of the net charge of the protein, and modification of function. Most mammals have at least four isoforms of PAD (type I, II, II and IV), which have different tissue-specific expression. The human fourth isoform was originally named type V, and eventually renamed type IV. A fifth isoform has been discovered recently, and to avoid confusion with the human type IV/V isoform, was named type VI. The isoforms are related evolutionarily, but encoded by different genes. The human type I PAD, like all other mammalian PADs, is Ca2+ dependent. This enzyme is mostly expressed in epidermis and uterus, where it citrullinates keratins and the keratin-associated protein filaggrin [PMID 12416996, 14579251].
   enzyme: peptidylarginine deiminase, encoded by PADI2; cofactors: Ca2+; evidence: experimental, PMID 12392711. Note: Peptidylarginine deiminases (PADs) catalyze a post-translational modification of proteins through the conversion of arginine residues to citrullines. This modification results in the decrease of the net charge of the protein, and modification of function. Most mammals have at least four isoforms of PAD (type I, II, II and IV), which have different tissue-specific expression. The human fourth isoform was originally named type V, and eventually renamed type IV. A fifth isoform has been discovered recently, and to avoid confusion with the human type IV/V isoform, was named type VI. The isoforms are related evolutionarily, but encoded by different genes. The human type II PAD, like all other mammalian PADs, is Ca2+ dependent. This enzyme is the most widely expressed type of PAD, with the most abundant expression found in skeletal muscle, brain, spleen and secretory gland. Thus far, the two known natural substrates for this enzyme are myelin basic protein (in the central nervous system) and vimentin (in skeletal muscle and macrophages) [PMID 12392711, 14579251].
   enzyme: arginine deiminase type, gene not recorded
   enzyme: peptidylarginine deiminase, encoded by PADI4; cofactors: Ca2+; evidence: experimental, PMID 10488123. Note: Peptidylarginine deiminases (PADs) catalyze a post-translational modification of proteins through the conversion of arginine residues to citrullines. This modification results in the decrease of the net charge of the protein, and modification of function. Most mammals have at least four isoforms of PAD (type I, II, II and IV), which have different tissue-specific expression. The human fourth isoform was originally named type V, and eventually renamed type IV. A fifth isoform has been discovered recently, and to avoid confusion with the human type IV/V isoform was named type VI. The isoforms are related evolutionarily, but encoded by different genes. The human type IV PAD (which is referred to older publications as a type V), is Ca2+ dependent like all other mammalian PADs. This enzyme shows somewhat different kinetics towards artificial substrates, a phenomenon that initially prompted its categorization as a different type (hence the type V name). However, more careful analysis classified it as a type IV enzyme. PAD4 is expressed mainly in white blood cells (granulocytes and monocytes). It is the only PAD that is localized within the nucleus. Two of its natural targets are the nuclear proteins histones and nucleophosmin/B23 [PMID 10488123, 14579251].

Genes (5): PADI3, PADI6, PADI1, PADI2, PADI4
